MNXR194615: reaction in the MetaNetX namespace

Reaction: 2 oxidized [2Fe-2S]-[ferredoxin] + 1-(9Z,12Z,15Z-octadecatrienoyl)-2-acyl-3-[beta-D-galactosyl]-sn-glycerol + 2 H2O = 2 reduced [2Fe-2S]-[ferredoxin] + 1-(9Z,12Z-octadecadienoyl)-2-acyl-3-[beta-D-galactosyl]-sn-glycerol + O2
Not balanced or not checked.
Compounds:
- oxidized [2Fe-2S]-[ferredoxin] (MNXM1089881; rheaG:10000)
- 1-(9Z,12Z,15Z-octadecatrienoyl)-2-acyl-3-[beta-D-galactosyl]-sn-glycerol (MNXM9572; chebi:167128), C28H45O10*, charge 0, SMILES [*]C(=O)O[C@H](COC(=O)CCCCCCC/C=C\C/C=C\C/C=C\CC)CO[C@@H]1O[C@H](CO)[C@H](O)[C@H](O)[C@H]1O
- H2O (WATER; mnx:WATER), H2O, charge 0, SMILES [H]O[H]
- reduced [2Fe-2S]-[ferredoxin] (MNXM1089882; rheaG:10001)
- 1-(9Z,12Z-octadecadienoyl)-2-acyl-3-[beta-D-galactosyl]-sn-glycerol (MNXM1133515; chebi:167151), C28H47O10*, charge 0, SMILES [*]C(=O)O[C@H](COC(=O)CCCCCCC/C=C\C/C=C\CCCCC)CO[C@@H]1O[C@H](CO)[C@H](O)[C@H](O)[C@H]1O
- O2 (MNXM735438; chebi:15379), O2, charge 0, SMILES O=O

The same reaction in each source database:
- Rhea 66520: 1-(9Z,12Z-octadecadienoyl)-2-acyl-3-[beta-D-galactosyl]-sn-glycerol + 2 reduced [2Fe-2S]-[ferredoxin] + O2 + 2 H(+) = 1-(9Z,12Z,15Z-octadecatrienoyl)-2-acyl-3-[beta-D-galactosyl]-sn-glycerol + 2 oxidized [2Fe-2S]-[ferredoxin] + 2 H2O
